Organism: Homo sapiens
Source: CellTypist, marker type

Members (336):
1. ACKR1, ACY3, ADCYAP1, ADGRG3, ADGRL4, AIF1, ANKRD34B, ANXA1, APOC1, APOE, AQP3, AREG, ARHGEF15, ARPP21, ASCL1, ASPM, ATP5F1E, AVP, AZU1, B2M, BIRC3, C1QA, C1QB, C1QC, CA1, CADPS2, CALB2, CAP2, CCDC175, CCL24, CCL3, CCL4, CCL5, CCN3, CCND2, CD1B, CD1E, CD207, CD27, CD3D, CD3E, CD44, CD52, CD7, CD74, CD79A, CD79B, CD8A, CD8B, CD99
2. CDH17, CDH3, CEBPB, CEBPD, CETP, CFI, CGA, CH25H, CKB, CLC, CLEC10A, CLEC4C, CLEC9A, CLIC3, CMA1, CMAHP, CMC1, COL17A1, COTL1, CPA3, CRIPTO, CST3, CST7, CTAG2, CTLA4, CUX2, CXCL3, CXCR5, CYP4F3, DEFA3, DENND2B, DNAJA4, DNTT, DPT, DUSP2, DUSP26, EBF2, EBI3, EEF1G, ELANE, ELOVL4, ENTHD1, FAM178B, FCER1A, FCER1G, FCGR2C, FCGR3A, FCGRT, FCN1, FCRL3
3. FCRL4, FGR, FMO2, FN1, FOXG1, FOXH1, FOXN1, FOXP3, FSTL4, FTH1, FTL, FXYD2, GALNT2, GCSAM, GLT8D2, GLYATL2, GNLY, GPIHBP1, GPR25, GPR34, GPX1, GSTP1, GZMA, GZMB, GZMH, GZMK, H3C11, HBA2, HBD, HBG1, HBG2, HCK, HES4, HLA-A, HLA-B, HLA-C, HLA-DPB1, HLA-DQA2, HLA-DQB1, HLA-DRA, HLA-DRB1, HLA-DRB5, HMOX1, HUNK, IFI30, IFIT1B, IGFBP1, IGFBP4, IGFBP7, IGHA1
4. IGHD, IGHE, IGHM, IGHV7-4-1, IGKC, IGLL1, IGLV9-49, IKZF2, IL17A, IL1RAPL1, IL1RL1, IL22, IL22RA2, IL32, IL7R, INHBA, IRF8, ISL1, ITGAD, ITGAX, ITGB1, ITM2A, JAML, JCHAIN, JUND, KCNE5, KIAA0087, KIR2DL4, KLF2, KLHL23, KLRB1, KLRC2, KLRD1, KLRF2, KLRG1, KLRK1, KRT13, LCNL1, LDB2, LEF1, LGALS1, LPAR6, LPL, LRRC26, LST1, LTB, LYZ, MAF, MAG, MARCO
5. MEOX2, MFAP4, MIR155HG, MMP12, MMRN2, MPO, MRC1, MS4A1, MS4A3, MS4A6A, MS4A7, MT-ND3, MT-RNR2, MTARC1, MTRNR2L10, MXRA5, MYBPH, MYOM2, MZB1, NCR2, NCR3, NDUFV1-DT, NKG7, NMU, NPTX2, NRG4, NTRK2, NUCB2, OLFML1, OR2A25, PAGE4, PAGE5, PAX1, PCLAF, PDLIM1, PLVAP, PRDM16, PRKCH, PROK2, PRRX1, PRTN3, PSMB11, PTCRA, PTGDS, PTMA, PTPRC, PTPRCAP, RACK1, RAG2, RAMP3
6. RBM24, REL, RETN, RGCC, RGS1, RGS13, RNASE1, RNASE2, RND3, RPL10, RPL17, RPL41, RPS17, RPS26, RPS27, RPS4Y2, RTKN2, S100A4, S100A6, S100A9, S100B, SAT1, SATB1, SCART1, SCT, SELE, SELENOP, SELL, SERPING1, SFRP1, SH2D1A, SH2D1B, SH3TC1, SIGLEC6, SLC28A1, SLC4A10, SMOC2, SMPD3, SMS, SOCS3, SOST, SOX17, SOX5, SPINK2, SPINK4, SPON2, SPRR3, SRGN, SRPX, STAB1
7. SYCP1, SYN3, TCL1A, TCL1B, TIGIT, TIMD4, TMEM233, TMSB10, TPSAB1, TPSG1, TRAC, TRAV1-2, TRAV24, TRBV10-1, TRBV10-2, TRBV10-3, TRBV11-1, TRBV11-3, TRDV1, TRDV2, TRGV8, TRIM71, TSC22D3, TSHZ2, TUBB, TYROBP, VCAM1, VPREB1, WARS1, WFDC2, WNT16, XAGE3, XCL1, XCR1, YBX3, ZNF683

Category: celltypist_model